sulcatone reductase
Rhea reaction RHEA:24484

Enzyme classification: EC 1.1.1.260, sulcatone reductase
Equation: sulcatol + NAD(+) = sulcatone + NADH + H(+)
Left side:
- sulcatol: CHEBI:15833; formula C8H16O, charge 0; SMILES CC(C)=CCCC(C)O
- NAD(+) [NAD(1−)]: CHEBI:57540; formula C21H26N7O14P2, charge -1; SMILES NC(=O)c1ccc[n+]([C@@H]2O[C@H](COP(=O)([O-])OP(=O)([O-])OC[C@H]3O[C@@H](n4cnc5c(N)ncnc54)[C@H](O)[C@@H]3O)[C@@H](O)[C@H]2O)c1
Right side:
- sulcatone: CHEBI:16310; formula C8H14O, charge 0; SMILES CC(=O)CCC=C(C)C
- NADH [NADH(2−)]: CHEBI:57945; formula C21H27N7O14P2, charge -2; SMILES NC(=O)C1=CN([C@@H]2O[C@H](COP(=O)([O-])OP(=O)([O-])OC[C@H]3O[C@@H](n4cnc5c(N)ncnc54)[C@H](O)[C@@H]3O)[C@@H](O)[C@H]2O)C=CC1
- H(+) [hydron]: CHEBI:15378; formula H, charge 1; SMILES [H+]
Reaction SMILES (left to right): CC(C)=CCCC(C)O.NC(=O)C1=CC=C[N+]([C@@H]2O[C@H](COP(=O)([O-])OP(=O)([O-])OC[C@H]3O[C@@H](N4C=NC5=C4N=CN=C5N)[C@H](O)[C@@H]3O)[C@@H](O)[C@H]2O)=C1>>CC(=O)CCC=C(C)C.NC(=O)C1=CN([C@@H]2O[C@H](COP(=O)([O-])OP(=O)([O-])OC[C@H]3O[C@@H](N4C=NC5=C4N=CN=C5N)[C@H](O)[C@@H]3O)[C@@H](O)[C@H]2O)C=CC1.[H+]
Status: approved, chemically balanced.
Gene Ontology function: GO:0050491 sulcatone reductase activity
Cross-references: MetaCyc 1.1.1.260-RXN; KEGG R05678
Comment: Published in: Belan, A., Botle, J., Fauve, A., Gourcy, J.G. and Veschambre, H. Use of biological systems for the preparation of chiral molecules. 3. An application in pheromone synthesis: Preparation of sulcatol enantiomers. J. Org. Chem. 52 (1987) 256–260. Tidswell, E.C., Salter, G.J., Kell, D.B. and Morris, J.G. Enantioselectivity of sulcatone reduction by some anaerobic bacteria. Enzyme Microb. Technol. 21 (1997) 143–147. Tidswell, E.C., Thompson, A.N. and Morris, J.G. Selection in chemostat culture of a mutant strain of Clostridium tryobutyricum improved in its reduction of ketones. J. Appl. Microbiol. Biotechnol. 35 (1991) 317–322.
Specific form of: a secondary alcohol + NAD(+) = a ketone + NADH + H(+) (RHEA:10740)
